Automatic matches of the figure's words to Homo sapiens gene names (unchecked): APRT, GART, ADSL, PAICS, AIR, GMPS
Automatic matches of the figure's words to Mus musculus gene names (unchecked): Pt, Pat, Aprt, Gart, Mp, Adsl, Paics, Atic, Gmps

Caption: De novo purine synthesis pathway. DNPS is accomplished via the conversion of PRPP to IMP which is subsequently converted to AMP or GMP. The HeLa ATIC KO, crATIC, is indicated.
Paper: The CRISPR-Cas9 crATIC HeLa transcriptome: Characterization of a novel cellular model of ATIC deficiency and ZMP accumulation. Randall C. Mazzarino, et al. Mol Genet Metab Rep. 2020 Dec;25:100642. PMC7479443, F1
Pathway figure: De novo purine synthesis pathway
